fentichlor
Homo sapiens, Comparative Toxicogenomics Database, MeSH C007713

Fentichlor affects the activity of protein:
- TP53 (PMID 35435491)

Effects on cell and tissue processes:
- fentichlor affects ATP biosynthetic process, in HCT116 Cells (PMID 35435491)
- fentichlor metabolite affects ATP biosynthetic process, in HCT116 Cells (PMID 35435491)
